Curated chemical-gene interactions, Comparative Toxicogenomics Database
Organism: Homo sapiens

The compound affects the activity of protein:
- TP53 (PMID 35435491)

Compound: acriflavine chloride (MeSH C000718540)
